Reactive Oxygen Species (part 9 of 19)
Homo sapiens, Comparative Toxicogenomics Database, MeSH D017382

- [2,2'-azobis(2-amidinopropane) affects reactive oxygen species metabolic process] which results in increased abundance of Reactive Oxygen Species, in MCF-7 Cells, Intracellular Space (PMID 34953865)
- [2,2'-azobis(2-amidinopropane) affects reactive oxygen species metabolic process] which results in increased abundance of Reactive Oxygen Species, in Breast, Cell Line, Tumor, Intracellular Space (PMID 34953865)
- [2,3,5-trichloro-6-phenyl-(1,4)benzoquinone affects reactive oxygen species metabolic process] which results in increased abundance of Reactive Oxygen Species, in Human Umbilical Vein Endothelial Cells (PMID 35349355)
- [2-(4-aminophenyl)-1,3,2-dithiarsinane affects reactive oxygen species metabolic process] which results in increased abundance of Reactive Oxygen Species, in HL-60 Cells, Intracellular Space (PMID 24867309)
- 2-(4-chlorophenoxy)-N-(4-(2-(4-chlorophenoxy)acetamido)cyclohexyl)acetamide inhibits the reaction [[arsenite affects reactive oxygen species metabolic process] which results in increased abundance of Reactive Oxygen Species], in U937 Cells, Mitochondria (PMID 35964836)
- 2-(4-chlorophenoxy)-N-(4-(2-(4-chlorophenoxy)acetamido)cyclohexyl)acetamide inhibits the reaction [[arsenite affects reactive oxygen species metabolic process] which results in increased abundance of Reactive Oxygen Species], in U937 Cells (PMID 37659621)
- 2-(4-morpholinyl)-8-phenyl-4H-1-benzopyran-4-one inhibits the reaction [spiraeoside inhibits the reaction [[Glucose affects reactive oxygen species metabolic process] which results in increased abundance of Reactive Oxygen Species]], in Myocytes, Cardiac, Cell Line, Transformed, Intracellular Space (PMID 32602595)
- [27-hydroxycholesterol affects reactive oxygen species metabolic process] which results in increased abundance of Reactive Oxygen Species, in Hep G2 Cells, Intracellular Space (PMID 33880675)
- [27-hydroxycholesterol affects reactive oxygen species metabolic process] which results in increased abundance of Reactive Oxygen Species, in Human Umbilical Vein Endothelial Cells (PMID 33131013)
- [2-amino-3-methylimidazo(4,5-f)quinoline affects reactive oxygen species metabolic process] which results in increased abundance of Reactive Oxygen Species, in Neurons, Cell Line, Tumor, Intracellular Space (PMID 35985368)
- 2-aminoethoxydiphenyl borate inhibits the reaction [[[Adenosine Triphosphate co-treated with [sodium arsenite results in increased abundance of arsenite]] affects reactive oxygen species metabolic process] which results in increased abundance of Reactive Oxygen Species], in HeLa Cells, Mitochondria (PMID 34453993)
- 2-aminoethoxydiphenyl borate inhibits the reaction [[[Adenosine Triphosphate co-treated with [sodium arsenite results in increased abundance of arsenite]] affects reactive oxygen species metabolic process] which results in increased abundance of Reactive Oxygen Species], in U937 Cells, Mitochondria (PMID 34453993)
- 2-aminoethoxydiphenyl borate inhibits the reaction [[[sodium arsenite results in increased abundance of arsenite] which affects reactive oxygen species metabolic process] which results in increased abundance of Reactive Oxygen Species], in U937 Cells, Intracellular Space (PMID 34453993)
- 2-aminoethoxydiphenyl borate inhibits the reaction [[[sodium arsenite results in increased abundance of arsenite] which affects reactive oxygen species metabolic process] which results in increased abundance of Reactive Oxygen Species], in U937 Cells, Mitochondria (PMID 34453993)
- 2-aminoethyl diphenylborinate inhibits the reaction [Eicosapentaenoic Acid promotes the reaction [[Cisplatin affects reactive oxygen species metabolic process] which results in increased abundance of Reactive Oxygen Species]], in Brain, Cell Line, Tumor, Cytoplasm (PMID 35395232)
- 2-aminoethyl diphenylborinate inhibits the reaction [Eicosapentaenoic Acid promotes the reaction [[Cisplatin affects reactive oxygen species metabolic process] which results in increased abundance of Reactive Oxygen Species]], in Brain, Cell Line, Tumor, Mitochondria (PMID 35395232)
- [2-methyl-2H-pyrazole-3-carboxylic acid (2-methyl-4-o-tolylazophenyl)amide affects reactive oxygen species metabolic process] which results in increased abundance of Reactive Oxygen Species, in Lymphocytes, Cell Line, Transformed (PMID 35123993)
- 2-methyl-2H-pyrazole-3-carboxylic acid (2-methyl-4-o-tolylazophenyl)amide inhibits the reaction [[hydroquinone affects reactive oxygen species metabolic process] which results in increased abundance of Reactive Oxygen Species], in Lymphocytes, Cell Line, Transformed (PMID 35123993)
- [2-methyl-4-isothiazolin-3-one affects reactive oxygen species metabolic process] which results in increased abundance of Reactive Oxygen Species, in Bronchi, Epithelial Cells, Cell Line, Intracellular Space (PMID 31629900)
- [2-tert-butylhydroquinone affects reactive oxygen species metabolic process] which results in decreased abundance of Reactive Oxygen Species, in Cornea, Epithelial Cells, Cell Line (PMID 36786954)
- 2-tert-butylhydroquinone inhibits the reaction [[arsenite results in increased reactive oxygen species metabolic process] which results in increased abundance of Reactive Oxygen Species], in Urothelium, Cell Line, Transformed, Intracellular Space (PMID 36343453)
- 2-tert-butylhydroquinone inhibits the reaction [[Atorvastatin affects reactive oxygen species metabolic process] which results in increased abundance of Reactive Oxygen Species], in Hep G2 Cells (PMID 31423616)
- [3-(2-hydroxy-4-(1,1-dimethylheptyl)phenyl)-4-(3-hydroxypropyl)cyclohexanol affects reactive oxygen species metabolic process] which results in increased abundance of Reactive Oxygen Species, in Jurkat Cells (PMID 32540572)
- [3,3',5,5'-tetramethoxy-1,1'-biphenyl-4,4'-diol affects reactive oxygen species metabolic process] which results in increased abundance of Reactive Oxygen Species, in A549 Cells (PMID 32461103)
- [3,4-dimethylmethcathinone affects reactive oxygen species metabolic process] which results in increased abundance of Reactive Oxygen Species, in Neurons, Cell Line, Tumor, Intracellular Space (PMID 32382956)
- [3-(4-methylphenylsulfonyl)-2-propenenitrile affects reactive oxygen species metabolic process] which results in decreased abundance of Reactive Oxygen Species, in HeLa Cells, Intracellular Space (PMID 35298964)
- 3-(4-methylphenylsulfonyl)-2-propenenitrile inhibits the reaction [[sodium arsenite affects reactive oxygen species metabolic process] which results in increased abundance of Reactive Oxygen Species], in HeLa Cells, Intracellular Space (PMID 35298964)
- 3-methyladenine inhibits the reaction [[Particulate Matter affects reactive oxygen species metabolic process] which results in increased abundance of Reactive Oxygen Species], in Bronchi, Epithelial Cells, Cell Line (PMID 29781141)
- 3-methyladenine inhibits the reaction [[Quercetin results in increased reactive oxygen species metabolic process] which results in increased abundance of Reactive Oxygen Species], in Tongue, Cell Line, Tumor (PMID 40009568)
- [3-nitrobenzanthrone affects reactive oxygen species metabolic process] which results in increased abundance of Reactive Oxygen Species, in Lung, Epithelial Cells, Cell Line, Intracellular Space (PMID 34036453)
- [3-phenoxybenzoic acid affects reactive oxygen species metabolic process] which results in increased abundance of Reactive Oxygen Species, in HL-60 Cells (PMID 29945211)
- 4-amylcinnamoylanthranilic acid inhibits the reaction [Eicosapentaenoic Acid promotes the reaction [[Cisplatin affects reactive oxygen species metabolic process] which results in increased abundance of Reactive Oxygen Species]], in Brain, Cell Line, Tumor, Cytoplasm (PMID 35395232)
- [4-biphenylamine affects reactive oxygen species metabolic process] which results in increased abundance of Reactive Oxygen Species, in Liver, Cell Line (PMID 32433928)
- [4-biphenylamine affects reactive oxygen species metabolic process] which results in increased abundance of Reactive Oxygen Species, in Liver, Cell Line, Tumor (PMID 32433928)
- [4-biphenylamine affects reactive oxygen species metabolic process] which results in increased abundance of Reactive Oxygen Species, in Hep G2 Cells (PMID 32433928, 33847444)
- [4CP.P affects reactive oxygen species metabolic process] which results in increased abundance of Reactive Oxygen Species, in K562 Cells (PMID 29430958)
- [4-cresol sulfate affects reactive oxygen species metabolic process] which results in increased abundance of Reactive Oxygen Species, in Urinary Bladder, Cell Line, Tumor (PMID 31873818)
- [4-cumylphenol affects reactive oxygen species metabolic process] which affects the abundance of Reactive Oxygen Species, in MCF-7 Cells (PMID 31916403)
- [4-hydroxy-2-nonenal affects reactive oxygen species metabolic process] which results in increased abundance of Reactive Oxygen Species, in HeLa Cells (PMID 35550146)
- 4-methyl-7,8-dihydroxycoumarin inhibits the reaction [[Doxorubicin affects reactive oxygen species metabolic process] which results in increased abundance of Reactive Oxygen Species], in MCF-7 Cells, Intracellular Space (PMID 18164200)
- [4-nerolidylcatechol affects reactive oxygen species metabolic process] which results in increased abundance of Reactive Oxygen Species, in Melanocytes, Cell Line, Tumor (PMID 22372875)
- 4-Nitroquinoline-1-oxide inhibits the reaction [[Acetylcysteine results in increased reactive oxygen species metabolic process] which results in decreased abundance of Reactive Oxygen Species], in Liver, Hepatocytes, Cell Line, Tumor (PMID 32942007)
- 4-phenylbutyric acid inhibits the reaction [[discretamine affects reactive oxygen species metabolic process] which results in increased abundance of Reactive Oxygen Species], in Colon, Cell Line, Tumor (PMID 32590070)
- 4-phenylbutyric acid inhibits the reaction [[discretamine affects reactive oxygen species metabolic process] which results in increased abundance of Reactive Oxygen Species], in HT29 Cells (PMID 32590070)
- 4-phenylbutyric acid inhibits the reaction [[pendulone affects reactive oxygen species metabolic process] which results in increased abundance of Reactive Oxygen Species], in Lung, Cell Line, Tumor (PMID 35288263)
- 4-phenylbutyric acid inhibits the reaction [[Sodium Selenite affects reactive oxygen species metabolic process] which results in increased abundance of Reactive Oxygen Species], in MCF-7 Cells, Intracellular Space (PMID 34520753)
- [5-(3-(4-fluorophenyl)-1-phenyl-1H-pyrazol-4-yl)-2,4-imidazolidinedione affects reactive oxygen species metabolic process] which results in increased abundance of Reactive Oxygen Species, in Liver, Cell Line (PMID 35597499)
- 6-hydroxy-2,5,7,8-tetramethylchroman-2-carboxylic acid inhibits the reaction [[3,4-dimethylmethcathinone affects reactive oxygen species metabolic process] which results in increased abundance of Reactive Oxygen Species], in Neurons, Cell Line, Tumor, Intracellular Space (PMID 32382956)
- 6-hydroxy-2,5,7,8-tetramethylchroman-2-carboxylic acid inhibits the reaction [[aminomethylphosphonic acid (AMPA) affects reactive oxygen species metabolic process] which results in increased abundance of Reactive Oxygen Species], in Neurons, Cell Line, Tumor (PMID 31874349)
- 6-hydroxy-2,5,7,8-tetramethylchroman-2-carboxylic acid inhibits the reaction [[mephedrone affects reactive oxygen species metabolic process] which results in increased abundance of Reactive Oxygen Species], in Neurons, Cell Line, Tumor, Intracellular Space (PMID 32382956)
- 6-hydroxy-2,5,7,8-tetramethylchroman-2-carboxylic acid inhibits the reaction [[toxoflavin results in increased reactive oxygen species metabolic process] which results in increased abundance of Reactive Oxygen Species] (PMID 35840659)
- 6-hydroxy-2,5,7,8-tetramethylchroman-2-carboxylic acid inhibits the reaction [[tubocapsenolide A affects reactive oxygen species metabolic process] which results in increased abundance of Reactive Oxygen Species], in Breast, Cell Line, Tumor, Intracellular Space (PMID 18442981)
- [6-hydroxy-2,5,7,8-tetramethylchroman-2-carboxylic acid results in increased reactive oxygen species metabolic process] inhibits the reaction [Soot results in increased abundance of Reactive Oxygen Species], in A549 Cells (PMID 33772346)
- [6-hydroxy-5-((p- sulfophenyl)azo)-2-naphthalenesulfonic acid disodium salt affects reactive oxygen species metabolic process] which results in decreased abundance of Reactive Oxygen Species, in Neurons, Cell Line, Tumor (PMID 34748853)
- [7,8-Dihydro-7,8-dihydroxybenzo(a)pyrene 9,10-oxide affects reactive oxygen species metabolic process] which results in increased abundance of Reactive Oxygen Species, in Neurons, Cell Line, Tumor (PMID 36450496)
- 7-hydroxycoumarin inhibits the reaction [[Palmitic Acid affects reactive oxygen species metabolic process] which results in increased abundance of Reactive Oxygen Species], in Hep G2 Cells (PMID 34979142)
- [8-((4-chlorophenyl)thio)cyclic-3',5'-AMP affects reactive oxygen species metabolic process] which results in increased abundance of Reactive Oxygen Species, in Blood, Cell Line, Tumor (PMID 38042493)
- 9-phenanthrol inhibits the reaction [[Aldosterone affects reactive oxygen species metabolic process] which results in increased abundance of Reactive Oxygen Species], in Human Umbilical Vein Endothelial Cells, Intracellular Space (PMID 28214884)
- 9-phenanthrol inhibits the reaction [[Hydrogen Peroxide affects reactive oxygen species metabolic process] which results in increased abundance of Reactive Oxygen Species], in Human Umbilical Vein Endothelial Cells, Intracellular Space (PMID 28214884)
- [ABBV-744 affects reactive oxygen species metabolic process] which results in increased abundance of Reactive Oxygen Species, in Stomach, Cell Line, Tumor (PMID 37769529)
- acadesine inhibits the reaction [[[Glucose co-treated with Palmitic Acid] results in increased reactive oxygen species metabolic process] which results in increased abundance of Reactive Oxygen Species], in Kidney Tubules, Proximal, Cell Line, Transformed (PMID 39265716)
- [Acetaldehyde affects reactive oxygen species metabolic process] which results in increased abundance of Reactive Oxygen Species, in Hep G2 Cells (PMID 35158046)
- [Acetaldehyde affects reactive oxygen species metabolic process] which results in increased abundance of Reactive Oxygen Species, in Liver, Cell Line, Tumor (PMID 35158046)
- [Acetaminophen affects reactive oxygen species metabolic process] which results in increased abundance of Reactive Oxygen Species, in Fetus, Cell Line, Transformed (PMID 33971260)
- [Acetaminophen affects reactive oxygen species metabolic process] which results in increased abundance of Reactive Oxygen Species, in Liver, Cell Line (PMID 35662663)
- [Acetaminophen affects reactive oxygen species metabolic process] which results in increased abundance of Reactive Oxygen Species, in Hepatocytes, Cell Line (PMID 36150480)
- Acetaminophen inhibits the reaction [[Tetradecanoylphorbol Acetate results in increased reactive oxygen species metabolic process] which results in increased abundance of Reactive Oxygen Species], in Neutrophils (PMID 39428054)
- [Acetaminophen results in increased reactive oxygen species metabolic process] which results in increased abundance of Reactive Oxygen Species, in Hepatocytes, Cell Line, Tumor (PMID 39827450)
- [Acetazolamide affects reactive oxygen species metabolic process] which results in increased abundance of Reactive Oxygen Species, in Neurons, Cell Line, Tumor (PMID 34748853)
- acetovanillone inhibits the reaction [[Aldosterone affects reactive oxygen species metabolic process] which results in increased abundance of Reactive Oxygen Species], in Human Umbilical Vein Endothelial Cells, Intracellular Space (PMID 28214884)
- acetovanillone inhibits the reaction [[arsenite affects reactive oxygen species metabolic process] which results in increased abundance of Reactive Oxygen Species], in Epidermis, Keratinocytes, Cells, Cultured (PMID 34798142)
- acetovanillone inhibits the reaction [[arsenite affects reactive oxygen species metabolic process] which results in increased abundance of Reactive Oxygen Species], in U937 Cells (PMID 37659621)
- acetovanillone inhibits the reaction [[Hydrogen Peroxide affects reactive oxygen species metabolic process] which results in increased abundance of Reactive Oxygen Species], in Human Umbilical Vein Endothelial Cells, Intracellular Space (PMID 28214884)
- acetovanillone inhibits the reaction [[mevastatin results in increased reactive oxygen species metabolic process] which results in increased abundance of Reactive Oxygen Species], in Heart, Fibroblasts, Cells, Cultured (PMID 39431643)
- Acetylcholine inhibits the reaction [[Sodium Selenite affects reactive oxygen species metabolic process] which results in increased abundance of Reactive Oxygen Species], in MCF-7 Cells, Intracellular Space (PMID 34520753)
- [Acetylcysteine affects reactive oxygen species metabolic process] which results in decreased abundance of Reactive Oxygen Species, in K562 Cells, Intracellular Space (PMID 24709103)
- [Acetylcysteine affects reactive oxygen species metabolic process] which results in decreased abundance of Reactive Oxygen Species, in MCF-7 Cells (PMID 35248696)
- [Acetylcysteine affects reactive oxygen species metabolic process] which results in decreased abundance of Reactive Oxygen Species, in Cornea, Epithelial Cells, Cell Line (PMID 36786954)
- Acetylcysteine affects the reaction [[[Cadmium Chloride results in increased abundance of Cadmium] which affects reactive oxygen species metabolic process] which results in increased abundance of Reactive Oxygen Species], in Caco-2 Cells, Intracellular Space (PMID 31860779)
- Acetylcysteine affects the reaction [CASC9 protein affects the reaction [[Gemcitabine affects reactive oxygen species metabolic process] which results in increased abundance of Reactive Oxygen Species]], in Pancreas, Cell Line, Tumor (PMID 35913601)
- Acetylcysteine affects the reaction [[hydroquinone affects reactive oxygen species metabolic process] which affects the abundance of Reactive Oxygen Species], in Spleen, Lymphocytes, Cell Line (PMID 37148176)
- [[Acetylcysteine co-treated with 4-O-methylascochlorin] affects reactive oxygen species metabolic process] which results in decreased abundance of Reactive Oxygen Species, in MCF-7 Cells (PMID 35248696)
- [[Acetylcysteine co-treated with 4-O-methylascochlorin] affects reactive oxygen species metabolic process] which results in decreased abundance of Reactive Oxygen Species, in Breast, Cell Line, Tumor (PMID 35248696)
- Acetylcysteine inhibits the reaction [[1,2,5,8-tetrahydroxy anthraquinone affects reactive oxygen species metabolic process] which results in increased abundance of Reactive Oxygen Species], in Esophagus, Cell Line, Tumor, Intracellular Space (PMID 33030807)
- Acetylcysteine inhibits the reaction [[2,3,5-trichloro-6-phenyl-(1,4)benzoquinone affects reactive oxygen species metabolic process] which results in increased abundance of Reactive Oxygen Species], in Human Umbilical Vein Endothelial Cells (PMID 35349355)
- Acetylcysteine inhibits the reaction [[27-hydroxycholesterol affects reactive oxygen species metabolic process] which results in increased abundance of Reactive Oxygen Species], in Human Umbilical Vein Endothelial Cells (PMID 33131013)
- Acetylcysteine inhibits the reaction [[3,4-dimethylmethcathinone affects reactive oxygen species metabolic process] which results in increased abundance of Reactive Oxygen Species], in Neurons, Cell Line, Tumor, Intracellular Space (PMID 32382956)
- Acetylcysteine inhibits the reaction [[3-phenoxybenzoic acid affects reactive oxygen species metabolic process] which results in increased abundance of Reactive Oxygen Species], in HL-60 Cells (PMID 29945211)
- Acetylcysteine inhibits the reaction [[4-biphenylamine affects reactive oxygen species metabolic process] which results in increased abundance of Reactive Oxygen Species], in Liver, Cell Line (PMID 32433928)
- Acetylcysteine inhibits the reaction [[4-biphenylamine affects reactive oxygen species metabolic process] which results in increased abundance of Reactive Oxygen Species], in Liver, Cell Line, Tumor (PMID 32433928)
- Acetylcysteine inhibits the reaction [[4-biphenylamine affects reactive oxygen species metabolic process] which results in increased abundance of Reactive Oxygen Species], in Hep G2 Cells (PMID 32433928)
- Acetylcysteine inhibits the reaction [[4-hydroxy-2-nonenal affects reactive oxygen species metabolic process] which results in increased abundance of Reactive Oxygen Species], in HeLa Cells (PMID 35550146)
- Acetylcysteine inhibits the reaction [[8-((4-chlorophenyl)thio)cyclic-3',5'-AMP affects reactive oxygen species metabolic process] which results in increased abundance of Reactive Oxygen Species], in Blood, Cell Line, Tumor (PMID 38042493)
- Acetylcysteine inhibits the reaction [[ABBV-744 affects reactive oxygen species metabolic process] which results in increased abundance of Reactive Oxygen Species], in Stomach, Cell Line, Tumor (PMID 37769529)
- Acetylcysteine inhibits the reaction [[Acetaminophen affects reactive oxygen species metabolic process] which results in increased abundance of Reactive Oxygen Species], in Fetus, Cell Line, Transformed (PMID 33971260)
- Acetylcysteine inhibits the reaction [[Acrolein affects reactive oxygen species metabolic process] which results in increased abundance of Reactive Oxygen Species], in Cornea, Stromal Cells, Fibroblasts, Cells, Cultured, Intracellular Space (PMID 33421550)
- Acetylcysteine inhibits the reaction [[Acrolein affects reactive oxygen species metabolic process] which results in increased abundance of Reactive Oxygen Species], in Human Umbilical Vein Endothelial Cells, Intracellular Space (PMID 36055550)
- Acetylcysteine inhibits the reaction [Acrolein promotes the reaction [[Lipopolysaccharides affects reactive oxygen species metabolic process] which results in increased abundance of Reactive Oxygen Species]], in Human Umbilical Vein Endothelial Cells, Intracellular Space (PMID 36055550)
- Acetylcysteine inhibits the reaction [[AGT protein modified form results in increased reactive oxygen species metabolic process] which results in increased abundance of Reactive Oxygen Species], in Human Umbilical Vein Endothelial Cells (PMID 31957488)
- Acetylcysteine inhibits the reaction [[Aluminum Chloride results in increased reactive oxygen species metabolic process] which results in increased abundance of Reactive Oxygen Species], in Osteoblasts, Cell Line, Intracellular Space (PMID 36154299)
- Acetylcysteine inhibits the reaction [[aminomethylphosphonic acid (AMPA) affects reactive oxygen species metabolic process] which results in increased abundance of Reactive Oxygen Species], in Neurons, Cell Line, Tumor (PMID 31874349)
- Acetylcysteine inhibits the reaction [[Antimycin A affects reactive oxygen species metabolic process] which results in increased abundance of Reactive Oxygen Species], in Tongue, Cell Line, Tumor (PMID 32662599)
- Acetylcysteine inhibits the reaction [[Antimycin A affects reactive oxygen species metabolic process] which results in increased abundance of Reactive Oxygen Species], in Adipose Tissue, Mesenchymal Stem Cells, Cells, Cultured, Intracellular Space (PMID 35430258)
- Acetylcysteine inhibits the reaction [[Arsenic affects reactive oxygen species metabolic process] which results in increased abundance of Reactive Oxygen Species], in Stomach, Cell Line, Tumor (PMID 31822296)
- Acetylcysteine inhibits the reaction [[Arsenic Trioxide affects reactive oxygen species metabolic process] which results in increased abundance of Reactive Oxygen Species], in Bronchi, Epithelial Cells, Cell Line (PMID 32683294)
- Acetylcysteine inhibits the reaction [[Arsenic Trioxide results in increased reactive oxygen species metabolic process] which results in increased abundance of Reactive Oxygen Species], in Pancreas, Cell Line, Tumor (PMID 36400307)
- Acetylcysteine inhibits the reaction [[arsenite affects reactive oxygen species metabolic process] which results in increased abundance of Reactive Oxygen Species], in Bronchi, Epithelial Cells, Cell Line, Intracellular Space (PMID 32030632)
- Acetylcysteine inhibits the reaction [[Artesunate affects reactive oxygen species metabolic process] which results in increased abundance of Reactive Oxygen Species], in Urinary Bladder, Cell Line, Tumor (PMID 33002460)
- Acetylcysteine inhibits the reaction [[Atorvastatin affects reactive oxygen species metabolic process] which results in increased abundance of Reactive Oxygen Species], in Hep G2 Cells (PMID 38484826)
- Acetylcysteine inhibits the reaction [[aumolertinib results in increased reactive oxygen species metabolic process] which results in increased abundance of Reactive Oxygen Species], in Lung, Cell Line, Tumor, Mitochondria (PMID 34219533)
- Acetylcysteine inhibits the reaction [[bisphenol A affects reactive oxygen species metabolic process] which results in increased abundance of Reactive Oxygen Species], in A549 Cells (PMID 33437163)
- Acetylcysteine inhibits the reaction [[bisphenol A affects reactive oxygen species metabolic process] which results in increased abundance of Reactive Oxygen Species], in Spleen, B-Lymphocytes, Cell Line (PMID 37257343)
- Acetylcysteine inhibits the reaction [[bisphenol A affects reactive oxygen species metabolic process] which results in increased abundance of Reactive Oxygen Species], in Insulin-Secreting Cells, Cell Line, Transformed (PMID 35563431)
- Acetylcysteine inhibits the reaction [[butein affects reactive oxygen species metabolic process] which results in increased abundance of Reactive Oxygen Species], in Bone and Bones, Cell Line, Tumor, Intracellular Space (PMID 35130734)
- Acetylcysteine inhibits the reaction [[[Cadmium Chloride results in increased abundance of Cadmium] which affects reactive oxygen species metabolic process] which results in increased abundance of Reactive Oxygen Species], in PC-3 Cells (PMID 34687772)
- Acetylcysteine inhibits the reaction [[[Cadmium Chloride results in increased abundance of Cadmium] which affects reactive oxygen species metabolic process] which results in increased abundance of Reactive Oxygen Species], in Neurons, Cell Line, Tumor, Intracellular Space (PMID 37300869)
- Acetylcysteine inhibits the reaction [[[Cadmium Chloride results in increased abundance of Cadmium] which affects reactive oxygen species metabolic process] which results in increased abundance of Reactive Oxygen Species], in Hep G2 Cells, Intracellular Space (PMID 37300854)
- Acetylcysteine inhibits the reaction [Caffeine promotes the reaction [[Acetaminophen affects reactive oxygen species metabolic process] which results in increased abundance of Reactive Oxygen Species]], in Fetus, Cell Line, Transformed (PMID 33971260)
- Acetylcysteine inhibits the reaction [[captax affects reactive oxygen species metabolic process] which results in increased abundance of Reactive Oxygen Species], in Ureter, Cell Line, Intracellular Space (PMID 35279910)
- Acetylcysteine inhibits the reaction [[Cisplatin affects reactive oxygen species metabolic process] which results in increased abundance of Reactive Oxygen Species], in Mesangial Cells, Cells, Cultured, Intracellular Space (PMID 29962303)
- Acetylcysteine inhibits the reaction [[Coal Ash affects reactive oxygen species metabolic process] which results in increased abundance of Reactive Oxygen Species], in Bronchi, Epithelial Cells, Cell Line, Transformed (PMID 21626191)
- Acetylcysteine inhibits the reaction [[Colforsin affects reactive oxygen species metabolic process] which results in increased abundance of Reactive Oxygen Species], in Blood, Cell Line, Tumor (PMID 38042493)
- Acetylcysteine inhibits the reaction [[crocin affects reactive oxygen species metabolic process] which results in increased abundance of Reactive Oxygen Species], in Thyroid Gland, Cell Line, Tumor, Intracellular Space (PMID 35085590)
- Acetylcysteine inhibits the reaction [[cypermethrin affects reactive oxygen species metabolic process] which results in increased abundance of Reactive Oxygen Species], in HL-60 Cells (PMID 29945211)
- Acetylcysteine inhibits the reaction [[Daunorubicin affects reactive oxygen species metabolic process] which results in increased abundance of Reactive Oxygen Species], in K562 Cells (PMID 34963561)
- Acetylcysteine inhibits the reaction [[DDT affects reactive oxygen species metabolic process] which results in increased abundance of Reactive Oxygen Species], in HCT116 Cells (PMID 31724279)
- Acetylcysteine inhibits the reaction [[DDT affects reactive oxygen species metabolic process] which results in increased abundance of Reactive Oxygen Species], in Colon, Cell Line, Tumor (PMID 31724279)
- Acetylcysteine inhibits the reaction [[diallyl trisulfide results in increased reactive oxygen species metabolic process] which results in increased abundance of Reactive Oxygen Species], in A549 Cells (PMID 38821455)
- Acetylcysteine inhibits the reaction [[diallyl trisulfide results in increased reactive oxygen species metabolic process] which results in increased abundance of Reactive Oxygen Species], in Lung, Cell Line, Tumor (PMID 38821455)
